Organism: Salmonella gallinarum (strain 287/91 / NCTC 13346)

Sub-pathway: D-glyceraldehyde 3-phosphate and acetaldehyde from 2-deoxy-alpha-D-ribose 1-phosphate
Step 1 of 2: Phosphopentomutase, gene deoB (SG4395), UniProt B5R9V1, EC 5.4.2.7
  2-deoxy-alpha-D-ribose 1-phosphate = 2-deoxy-D-ribose 5-phosphate [RHEA:27658]
  alpha-D-ribose 1-phosphate = D-ribose 5-phosphate [RHEA:18793]
  Cofactors: Mn(2+)
  Location: Cytoplasm
  Evidence for the pathway: by sequence model

Pathway: 2-deoxy-D-ribose 1-phosphate degradation (carbohydrate degradation) in Salmonella gallinarum (strain 287/91 / NCTC 13346).
